A compound

## Properties
  Formula: C17H15NO4
  Exact mass: 297.1001
  Mol weight: 297.30

This compound is Longifolonine.
KEGG compound C09569

## Cross-references
  CAS: 77410-37-8
  PubChem: 11760
  ChEBI: 6531
  KNApSAcK: C00001879
  J-GLOBAL: J2.358.584G
